Pathway figure: Genetic Susceptibility to Lymphoma
Paper: Genetic Susceptibility to Lymphoma. Christine F. Skibola, et al. Haematologica. ;92(7):960. PMC2819165, Figure 2
Text mining of the figure suggests these Homo sapiens genes: TNF, NOD2, BCL2L1, IL1A, MYC, IL6, IL1R1, TRB, IL1B, TNFRSF1A, TLR4, CCND1, CCND2, TRG, IL10RA, NFKBIA, TRD, IL10, LEP, TRA, NFKB1, SOD2

Caption: Signaling through TNFRs, IL1R, TLRs and TCR leads to the activation of NF-κB. Genetic factors such as variants in TLR4, TNF, LEP and exogenous and endogenous factors such as microbial infections, oxidative stress and obesity may promote chronic inflammation and enhance cell survival by up-regulating proinflammatory cytokines such as TNF-α, IL-6, IL-1 and leptin. Activation of the NF-κB pathway can enhance transcription of anti-apoptotic mediators such as Bcl-2L1, Bcl-2A1, cIAPs, and SOD2 and proliferative factors such as cyclinD1, cyclinD2, and c-MYC (). Promotion of cell proliferation and survival of mutated cells including those with aberrantly rearranged antigen-receptors may contribute to lymphomagenesis.Tumor necrosis factor receptors (TNFRs), interleukin-1 receptor (IL1R), toll-like receptors (TLRs), T-cell receptor (TCR), nuclear factor kappa B (NF-κB), cyclooxygenase-2 (Cox-2), B-cell CLL/lymphoma 2-like 1 (Bcl-2L1), cellular Bcl2-related protein A1 (Bcl2A1), inhibitor-of-apoptosis proteins (cIAPs), superoxide dismutase-2 (SOD2), caspase recruitment domain family, member 15 (CARD15), nuclear factor kappa B inhibitor alpha (NFKBIA), interleukin-10 (IL10), IL-10 receptor alpha (IL10RA), tumor necrosis factor (TNF), leptin (LEP), interleukin-6 (IL6), cyclin-D1 (CCND1).
